Bordbar2011_TissueSpecific-Myocyte_MetablicNetwork (BioModels MODEL1111070002): Phospholipid Metabolism
Organism: Homo sapiens
23 reactions and 73 genes.

reaction | equation | compartment | EC | gene rule | PMID
CHOLK: Choline kinase | ATP + Choline -> ADP + Choline phosphate + H+ | cytoplasm | 2.7.1.32 | NM_005198.3 or NM_212469.1 or NM_001277.2 or NM_152253.1 | -
CHLPCTD: choline phosphate cytididyltransferase | Choline phosphate + CTP + H+ -> CDPcholine + Diphosphate | cytoplasm | 2.7.7.15 | NM_005017.2 or NM_004845.3 | -
DAGCPT_Hsa_Myc: diacylglycerol cholinephosphotransferase, human myocyte | 0.001 1,2-Diacylglycerol, human myocyte + CDPcholine -> CMP + H+ + 0.001 phosphatidylcholine, human myocyte | cytoplasm | - | NM_001007794.1 or NM_020244.2 or NM_006090.3 | -
PLIPA1_Hsa_Myc: Phospholipase A (phosphatidylcholine), human myocyte specific | H2O + 0.001 phosphatidylcholine, human myocyte -> 0.001 1-Acyl-sn-glycero-3-phosphocholine, human myocyte specific + 0.028 docosahexaenoate (C22:6, n-3) + 0.015 docosapentaenoate (C22:5, n-3) + 0.018 eicosapentaenoate (C20:5, n-3) + 0.011 eicosatrienoate (C20:3, n-6) + 0.119 eicosatetraenoate (C20:4, n-6) + H+ + 0.224 hexadecanoate (n-C16:0) + 0.008 hexadecenoate (C16:1, n-7) + 0.003 heptadecanoate (C17:0) + 0.137 octadecanoate (n-C18:0) + 0.106 octadecenoate (C18:1, n-9) + 0.007 octadecatrienoate (C18:3, n-3) + 0.312 octadecadienoate (C18:2, n-6) + 0.002 pentadecanoate (C15:0) + 0.01 tetradecanoate (C14:0) | cytoplasm | - | NM_030821.3 or NM_001004426.1 or NM_003560.2 or NM_178034.2 or NM_003706.1 or NM_001080490.1 or NM_213600.2 or NM_024420.1 | -
PTDSS1_Hsa_Myc: Phosphatidylserine synthase 1, human myocyte | Choline + 0.001 Phosphatidylserine, human myocyte <-> 0.001 phosphatidylcholine, human myocyte + L-Serine | cytoplasm | - | NM_014754.1 | -
CYTK1m: cytidylate kinase (CMP), mitochondrial | ATP + CMP <-> ADP + CDP | mitochondrion | 2.7.4.14, 2.7.4.25 | NM_207315.1 | -
NDPK3m: nucleoside-diphosphate kinase (ATP:CDP), mitochondrial | ATP + CDP <-> ADP + CTP | mitochondrion | 2.7.4.6 | NM_005009.2 | -
DASYNm_Hsa_Myc: CDP-Diacylglycerol synthetase, updated human myocyte | CTP + H+ + 0.001 Phosphatidate, Human Myocyte <-> 0.001 CDPdiacylglycerol, human myocyte + Diphosphate | mitochondrion | - | NM_003818.2 | -
CDPDGPm_Hsa_Myc: CDP-diacylglycerol--serine O-phosphatidyltransferase, mitochondrial, human myocyte | 0.001 CDPdiacylglycerol, human myocyte + sn-Glycerol 3-phosphate <-> CMP + H+ + 0.001 Phosphatidylglycerophosphate, human myocyte | mitochondrion | - | NM_024419.3 | -
PGPPAm_Hsa_Myc: phosphatidylglycerol phosphate phosphatase A, mitochondrial, human myocyte | H2O + 0.001 Phosphatidylglycerophosphate, human myocyte -> 0.001 phosphatidylglycerol, Human Myocyte + Phosphate | mitochondrion | - | - | -
CLSm_Hsa_Myc: cardiolipin synthase, mitochondrial, myocyte | 0.001 CDPdiacylglycerol, human myocyte + 0.001 phosphatidylglycerol, Human Myocyte -> 0.001 cardiolipin, myocyte + CMP + H+ | mitochondrion | - | - | -
GAT_Hsa_Myc: glycerol 3-phosphate acyltransferase, myocyte specific | 0.028 docosahexaenoyl-CoA (C22:6CoA, n-3) + 0.015 docosapentaenoyl-CoA (C22:5CoA, n-3) + 0.018 eicosapentaenoyl-CoA (C20:5CoA, n-3) + 0.011 eicosatrienoyl-CoA (C20:3CoA, n-6) + 0.119 eicosatetraenoyl-CoA (C20:4CoA, n-6) + sn-Glycerol 3-phosphate + 0.008 hexadecenoyl-CoA (C16:1CoA, n-7) + 0.003 heptadecanoyl CoA (C17:0CoA) + 0.312 octadecadienoyl-CoA (C18:2CoA, n-6) + 0.007 octadecatrienoyl-CoA (C18:3CoA, n-3) + 0.106 octadecenoyl-CoA (C18:1CoA, n-9) + 0.002 pentadecanoyl-CoA (C15:0CoA) + 0.224 Palmitoyl-CoA (n-C16:0CoA) + 0.137 Stearyl-CoA (n-C18:0CoA) + 0.01 Tetradecanoyl-CoA (n-C14:0CoA) -> 0.001 1-Acyl-sn-glycerol 3-phosphate, human myocyte + CoA | cytoplasm | - | NM_020918.2 or NM_032717.3 | -
AGAT_Hsa_Myc: 1-Acyl-glycerol-3-phosphate acyltransferase, myocyte specific | 0.001 1-Acyl-sn-glycerol 3-phosphate, human myocyte + 0.028 docosahexaenoyl-CoA (C22:6CoA, n-3) + 0.015 docosapentaenoyl-CoA (C22:5CoA, n-3) + 0.018 eicosapentaenoyl-CoA (C20:5CoA, n-3) + 0.011 eicosatrienoyl-CoA (C20:3CoA, n-6) + 0.119 eicosatetraenoyl-CoA (C20:4CoA, n-6) + 0.008 hexadecenoyl-CoA (C16:1CoA, n-7) + 0.003 heptadecanoyl CoA (C17:0CoA) + 0.312 octadecadienoyl-CoA (C18:2CoA, n-6) + 0.007 octadecatrienoyl-CoA (C18:3CoA, n-3) + 0.106 octadecenoyl-CoA (C18:1CoA, n-9) + 0.002 pentadecanoyl-CoA (C15:0CoA) + 0.224 Palmitoyl-CoA (n-C16:0CoA) + 0.137 Stearyl-CoA (n-C18:0CoA) + 0.01 Tetradecanoyl-CoA (n-C14:0CoA) -> CoA + 0.001 Phosphatidate, Human Myocyte | cytoplasm | - | NM_182551.3 or NM_018361.3 or NM_020132.4 or NM_032741.3 or NM_001012727.1 or NM_006411.2 or NM_001002257.1 or NM_178819.2 or NM_001037553.1 or NM_006412.3 or NM_153613.2 | -
DAGPYP_Hsa_Myc: diacylglycerol pyrophosphate phosphatase, human myocyte | H2O + 0.001 Phosphatidate, Human Myocyte -> 0.001 1,2-Diacylglycerol, human myocyte + Phosphate | cytoplasm | - | NM_003713.3 or NM_177526.1 or NM_003711.2 or NM_177414.1 or NM_176895.1 or NM_003712.2 or NM_177543.1 | -
DAGH_Hsa_Myc: diacylglycerol hydrolase, human myocyte | 0.001 1,2-Diacylglycerol, human myocyte + H2O -> 0.028 docosahexaenoate (C22:6, n-3) + 0.015 docosapentaenoate (C22:5, n-3) + 0.018 eicosapentaenoate (C20:5, n-3) + 0.011 eicosatrienoate (C20:3, n-6) + 0.119 eicosatetraenoate (C20:4, n-6) + H+ + 0.224 hexadecanoate (n-C16:0) + 0.008 hexadecenoate (C16:1, n-7) + 0.003 heptadecanoate (C17:0) + 0.001 monoacylglycerol, human myocyte + 0.137 octadecanoate (n-C18:0) + 0.106 octadecenoate (C18:1, n-9) + 0.007 octadecatrienoate (C18:3, n-3) + 0.312 octadecadienoate (C18:2, n-6) + 0.002 pentadecanoate (C15:0) + 0.01 tetradecanoate (C14:0) | cytoplasm | - | NM_006133.1 or NM_139179.1 | -
ACGK_Hsa_Myc: acylglycerol kinase | ATP + 0.001 monoacylglycerol, human myocyte -> 0.001 1-Acyl-sn-glycerol 3-phosphate, human myocyte + ADP + H+ | cytoplasm | - | NM_018238.2 | -
MAGH_Hsa_Myc: monoacylglycerol hydrolase, human myocyte | H2O + 0.001 monoacylglycerol, human myocyte -> 0.028 docosahexaenoate (C22:6, n-3) + 0.015 docosapentaenoate (C22:5, n-3) + 0.018 eicosapentaenoate (C20:5, n-3) + 0.011 eicosatrienoate (C20:3, n-6) + 0.119 eicosatetraenoate (C20:4, n-6) + Glycerol + H+ + 0.224 hexadecanoate (n-C16:0) + 0.008 hexadecenoate (C16:1, n-7) + 0.003 heptadecanoate (C17:0) + 0.137 octadecanoate (n-C18:0) + 0.106 octadecenoate (C18:1, n-9) + 0.007 octadecatrienoate (C18:3, n-3) + 0.312 octadecadienoate (C18:2, n-6) + 0.002 pentadecanoate (C15:0) + 0.01 tetradecanoate (C14:0) | cytoplasm | - | NM_007283.5 or NM_001003794.1 | -
DAGK_Hsa_Myc: diacylglycerol kinase | 0.001 1,2-Diacylglycerol, human myocyte + ATP -> ADP + H+ + 0.001 Phosphatidate, Human Myocyte | cytoplasm | - | NM_003648.2 or NM_152879.2 or NM_001347.2 or NM_001080744.1 or NM_178009.2 or NM_201445.1 or NM_004080.1 or NM_001013742.1 or NM_004717.2 or NM_201554.1 or NM_201532.1 or NM_201533.1 or NM_003646.2 or NM_001080745.1 or NM_201444.2 or NM_001345.4 or NM_145695.1 or NM_001105540.1 or NM_152910.3 or NM_003647.1 or NM_001346.2 | -
DASYN_Hsa_Myc: CDP-Diacylglycerol synthetase, human myocyte | CTP + H+ + 0.001 Phosphatidate, Human Myocyte <-> 0.001 CDPdiacylglycerol, human myocyte + Diphosphate | cytoplasm | - | NM_001263.2 | -
PAtm_Hsa_Myc: phosphatidate reversible transport, mitochondrial, myocyte | Phosphatidate, Human Myocyte [cytoplasm] <-> Phosphatidate, Human Myocyte [mitochondrion] | several | - | - | -
MI1PS: myo-Inositol-1-phosphate synthase | D-Glucose 6-phosphate -> 1D-myo-Inositol 1-phosphate | cytoplasm | 5.5.1.4 | NM_016368.3 | -
MI1PP: myo-inositol 1-phosphatase | H2O + 1D-myo-Inositol 1-phosphate -> myo-Inositol + Phosphate | cytoplasm | 3.1.3.25 | NM_014214.1 or NM_005536.2 | -
PSERD_Hsa_Myc: phosphatidylserine decarboxylase, human myocyte | H+ + 0.001 Phosphatidylserine, human myocyte -> CO2 + 0.001 phosphatidylethanolamine, human myocyte | cytoplasm | - | NM_014338.3 | -

Genes: NM_018238.2, NM_182551.3, NM_018361.3, NM_020132.4, NM_032741.3, NM_001012727.1, NM_006411.2, NM_001002257.1, NM_178819.2, NM_001037553.1, NM_006412.3, NM_153613.2, NM_024419.3, NM_005017.2, NM_004845.3, NM_005198.3, NM_212469.1, NM_001277.2, NM_152253.1, NM_207315.1, NM_001007794.1, NM_020244.2, NM_006090.3, NM_006133.1, NM_139179.1, NM_003648.2, NM_152879.2, NM_001347.2, NM_001080744.1, NM_178009.2, NM_201445.1, NM_004080.1, NM_001013742.1, NM_004717.2, NM_201554.1, NM_201532.1, NM_201533.1, NM_003646.2, NM_001080745.1, NM_201444.2, NM_001345.4, NM_145695.1, NM_001105540.1, NM_152910.3, NM_003647.1, NM_001346.2, NM_003713.3, NM_177526.1, NM_003711.2, NM_177414.1, NM_176895.1, NM_003712.2, NM_177543.1, NM_001263.2, NM_003818.2, NM_020918.2, NM_032717.3, NM_007283.5, NM_001003794.1, NM_014214.1, NM_005536.2, NM_016368.3, NM_005009.2, NM_030821.3, NM_001004426.1, NM_003560.2, NM_178034.2, NM_003706.1, NM_001080490.1, NM_213600.2, NM_024420.1, NM_014338.3, NM_014754.1